Organism: Homo sapiens
Assembly: Heteropentamer

Components:
GABRG2 (Gamma-aminobutyric acid receptor subunit gamma-2, UniProt P18507), 1 copy
GABRB2 (Gamma-aminobutyric acid receptor subunit beta-2, UniProt P47870), 2 copies
GABRA4 (Gamma-aminobutyric acid receptor subunit alpha-4, UniProt P48169), 2 copies

Ligands: Gamma-aminobutyric acid (CHEBI:16865); Benzodiazepines (CHEBI:22720); ineffective without the presence of GABA.
Disease: Implicated in a variety of neurological and neuropsychiatric disorders resulting from the dysregulation of GABAergic synapses, including epilepsy, eating disorders, autism and bipolar disorders.
Rhea reactions: RHEA:29823
ChEMBL targets: CHEMBL4523640
Evidence: biological system reconstruction evidence based on paralogy evidence used in manual assertion (ECO:0005546)
References: PMID 33234346, PMID 30447328, PMID 35355020, PMID 9014148

Complex: GABA-A receptor, alpha4-beta2-gamma2
Complex Portal accession: CPX-8574
Also called: Gamma-aminobutyric acid (GABA-A) receptor; GABA-A alpha4/beta2/gamma2 receptor; GABRA4/GABRB2/GABRG2 receptor; GABA-A (a4-b2-g2) receptor

Ligand-gated chloride channel which acts as the main driver of fast inhibitory neurotransmission in the nervous system. GABA (CHEBI:16865), the major inhibitory neurotransmitter in the vertebrate brain, mediates neuronal inhibition by binding to the GABA/benzodiazepine receptor and opening a chloride ion-selective pore. GABA-A receptor assemble in specific combinations of receptor subunits from a pool of nineteen in a cell-type specific manner, giving rise to receptors with distinct distributions and functions in both physiological and disease states. Their many allosteric sites, which bind compounds with anticonvulsant, anti-anxiety, analgesic, sedative and anaesthetic properties make GABA-A receptors attractive drug targets.

Properties: Most GABAA receptors contain one type of alpha and beta subunit, and a single gamma polypeptide in a ratio of 2:2:1; GABA-A receptor, alpha-4/beta-2/gamma-2 (a4b2g2) assembly is thought to contain 2 x a4, 2 x b2 and 1 x g2 subunits, arranged around a central chloride ion channel in a symmetrical fashion. Neurotransmitter binding site is typically at the extracellular interface between two neighboring subunits, where the principal face (+) is made up of three loops (A, B, and C), and the complementary face (-) of three beta-strands and one loop (D, E, F, or G). Binding sites for GABA and benzodiazepine are thought to be at the b2+/a4- and a4+/g2- at the principal and complementary interfaces, respectively. Receptor components comprise an extracellular domain (ECD) rich in beta-sheets, a transmembrane domain (TMD) consisting of four alpha helices, and two intracellular, unstructured loops; a short M1-2 and a longer M3-4 loop, connecting the alpha-helices. The ECDs harbor the sites for the natural agonist GABA and drugs, such as benzodiazepines, while the TMD hosts the binding site for allosteric modulators such as endogenous neurosteroids.

Gene Ontology: GABA-gated chloride ion channel activity (GO:0022851); negative regulation of synaptic transmission, GABAergic (GO:0032229); chloride channel complex (GO:0034707); extrasynaptic signaling via GABA (GO:0160001); GABA receptor complex (GO:1902711)